Relations of Homo sapiens ARAP1-AS2 in Comparative Toxicogenomics Database, through Pathway Commons
Pathway Commons computed the links between genes from records about chemicals. Many just mean that two genes share a chemical or a treatment in the cited papers.

ARAP1-AS2 controls expression of ARAP1 [PMID 33656867].
ARAP1-AS2 is affected by 17beta-estradiol [PMID 36828454]; Lactic Acid [PMID 30851411]; aflatoxin B1 [PMID 30157460]; benzo[e]pyrene [PMID 30157460]; methapyrilene [PMID 30157460]; ozone [PMID 33656867]; sodium arsenite [PMID 29301061].